Organism: Enterococcus faecium (Streptococcus faecium)

Sub-pathway: CO(2) and NH(3) from carbamoyl phosphate
Step 1 of 1: Carbamate kinase 1, gene arcC1, UniProt P0A2X8, EC 2.7.2.2
  hydrogencarbonate + NH4(+) + ATP = carbamoyl phosphate + ADP + H2O + H(+) [RHEA:10152]
  Regulation: Inhibited by adenosine(5')pentaphospho(5')adenosine (Ap5A), Ap6A and to a much lower extent by Ap4A.
  Location: Cytoplasm

Pathway: carbamoyl phosphate degradation (metabolic intermediate metabolism) in Enterococcus faecium (Streptococcus faecium).
